Reaction: 2-Dehydro-3-deoxy-D-gluconate <-> Pyruvate + D-Glyceraldehyde (SABIO-RK)

Sulfolobus solfataricus: 2-Keto-3-deoxygluconate aldolase (EC 4.1.2.55), O54288. Source: An extremely thermostable aldolase from Sulfolobus solfataricus with specificity for non-phosphorylated substrates (PMID 10527934).
  Pyruvate + D-Glyceraldehyde => 2-Dehydro-3-deoxy-D-gluconate; rate law Michaelis-Menten; recombinant; pH 6, 70 °C; Vmax 0.0003 ± 1.667e-05 katal g^-1, concentration(Pyruvate) 0.05 M, Km(D-Glyceraldehyde) 0.0039 ± 0.0003 M, concentration(D-Glyceraldehyde) 0 to 0.02 M